Protein complexes predicted from mass spectrometry experiments, hu.MAP 3.0, confidence level 3 of 6 (1 is the highest)
Organism: Homo sapiens

Complex 08480.1: GRID2IP, PLEKHG5, WEE1, YWHAZ, FOXO4, YWHAH, ANKRD55, SYDE2, CDR2L, GPSM3
Complex 08481.1: LIN7A, CASK, MPDZ, YAP1, DLG4, APBA1, DLG1, MPP3, MPP2, KIF26B, AMOT, MPP7, PXDC1, AMOTL1, PALS1, PATJ, CRB3, LIN7B, LIN7C, PALS2, AMOTL2
Complex 08482.1: CCDC85C, DEMA1, PPP1R11, PPP1R37, ZFYVE9, PPP1CC, PPP1R2, PPP1CA, PPP1CB, RASSF7, PPP1R8, CCDC85B, CNST, ZFYVE16, LMTK2, KIF18A, CSRNP3, PPP1R13B, CSRNP1, C12orf57, CSRNP2, SH2D4A, TANC2, PLCL2, SHOC2
Complex 08483.1: C1orf198, DAAM1
Complex 08484.1: TRAT1, DACT3, SPMIP9
Complex 08485.1: GYPB, EIF2B1, BZW1, NOP9, EIF2B3, EIF2B4
Complex 08486.1: SRSF10, CLK1, CLK3, SRSF7, FIP1L1, APOBEC3F, SNIP1, YTHDC1, SPEN, SRSF8, MKRN1
Complex 08487.1: POLR3A, POLR1C, PFDN6, POLR3G, POLR1G, CRCP, URI1, POLR1A, POLR3D, POLR1D, POLR2E, POLR2A, POLR2H, POLR2K, POLR2F, POLR2L, POLR1F, DNAAF10, POLR3GL, POLR3C, RPAP1, POLR1E, POLR3F, RPAP3, GPN2, POLR1B, GPN1, PDRG1, POLR3E, POLR3B, PIH1D1, RRN3, POLR1H, UXT, GPN3, POLR3K, POLR3H
Complex 08488.1: BCL9L, ZMIZ1
Complex 08489.1: SEC13, NUP107, NUP160, NUP188, NUP43, NUP37, NUP133, SEH1L, NUP85, AAAS
Complex 08490.1: PTPN13, GALNT3, DDX60L, DZIP1, ZCCHC10, CABLES1, SENP7
Complex 08491.1: CPB1, EIF5A, MCFD2, DOHH, EIF5A2
Complex 08492.1: APBB1, APLP1, APLP2, SYDE2, APBB2
Complex 08493.1: NOS1AP, NKAPL, NKAP, MYEF2
Complex 08494.1: ATP6V0C, CALHM5, MS4A12
Complex 08495.1: CUTA, TBR1, UPP1, ALMS1
Complex 08496.1: COL8A2, COL4A6, MVP, COL12A1, C1QTNF6, PARP4
Complex 08497.1: RFC4, RFC5, ATAD5
Complex 08498.1: RALYL, CCDC12, WDR70, FAM32A
Complex 08499.1: UPK1A, PCP4, ARSF, GPLD1, NLRX1
Complex 08500.1: TNFRSF10A, TNFRSF10B, GPR3, PTPRS, UGCG, IL20RB, LRP10, PROKR1, KCNE4, SYT11
Complex 08501.1: PLRG1, AQR, CDC40, SNRNP200, BCAS2, PRPF6, SLU7, ECD, SYF2, GCFC2, BUD31, TXNL4A, SNW1, DHX8, EFTUD2, CWF19L2, EAPP, CWF19L1, PRPF8, RAB43, C1orf52, LINS1, CCDC12, CACTIN, KIAA1143, PPWD1, ESS2, SNRNP40, ZNF830, USB1, GPATCH1, DDX23, YJU2, CRNKL1, DHX35, XAB2, RBM22, NCDN, TFIP11, ZNHIT2, ISY1, PPIE, AAR2, PPIL1, FAM32A, PAXBP1, TSSC4
Complex 08502.1: ZNF44, POGK
Complex 08503.1: RAB5A, RAB6A, RAB7A, ARL8B
Complex 08504.1: TWF2, SSH1
Complex 08505.1: GYS1, GYG1, GBE1
Complex 08506.1: ADCY3, ICOSLG, CLCN3
Complex 08507.1: SLC25A24, SLC38A2
Complex 08508.1: BRCC3, ABRAXAS2, ABRAXAS1, C9orf85, BABAM1, BABAM2
Complex 08509.1: TUT7, HELZ2, FAM120C, PURG
Complex 08510.1: P2RY1, ATP5PO
Complex 08511.1: ATP7B, ATP8B2, TBC1D8B, FIBCD1, ST6GALNAC3, SLC7A3, DNAJC1, CLEC2D, DOP1B
Complex 08512.1: USP7, TCEAL4, ACTL8, SCML2
Complex 08513.1: CACNA1D, CHAF1A, CHAF1B
Complex 08514.1: FUT1, TMPRSS3, PIGB
Complex 08515.1: C9JHY2, MCRS1, PHF20, KANSL3
Complex 08516.1: ZNG1F, NUBPL, ZNG1A
Complex 08517.1: TULP2, MAPK8IP2
Complex 08518.1: PDPK1, TBL2
Complex 08519.1: KIR3DL1, KIR2DS2, KIR2DS1
